HAUS7 (Homo sapiens): relations recorded in Comparative Toxicogenomics Database
Pathway Commons computed the links between genes from records about chemicals. Many just mean that two genes share a chemical or a treatment in the cited papers.

HAUS7 has its state changed by AQP7 [PMID 11972053, 32406909]; AQP9 [PMID 11972053, 19341753, 32406909]; AS3MT [PMID 28537708, 32406909]; CTSL [PMID 23968587, 32406909]; GSTO1 [PMID 16930657, 32406909]; OGA; PNP [PMID 12928150, 19248796, 32406909]; SLCO1B1 [PMID 16479312, 32406909].
HAUS7 is affected by 2-methylcholine [PMID 21179406]; 4,4'-sulfonyldiphenol [PMID 31601247]; Arsenic [PMID 25304211]; Copper [PMID 20971185]; aflatoxin B1 [PMID 30157460]; arsenite(3-) [PMID 32406909]; benzo[a]pyrene [PMID 27901495, 30157460]; benzo[e]pyrene [PMID 30157460]; cadmium atom [PMID 35301059]; calcitriol [PMID 21592394, 26485663]; chromium(6+) [PMID 30690063]; cobalt dichloride [PMID 19320972]; copper(II) sulfate [PMID 19549813]; coumestrol [PMID 19167446]; cyclosporin A [PMID 27989131]; enzyme inhibitor [PMID 23301498]; methapyrilene [PMID 30157460]; phenobarbital [PMID 19136022, 19159669]; potassium chromate [PMID 22714537]; silicon dioxide [PMID 25351596]; sodium arsenite [PMID 28595984, 29361514]; sunitinib [PMID 31533062]; temozolomide [PMID 31758290]; tert-butyl hydroperoxide [PMID 15336504]; testosterone [PMID 21592394].
HAUS7 is affected by troglitazone [PMID 19140230]; urethane [PMID 28818685]; valproic acid [PMID 23179753, 29154799].
HAUS7 is in a complex with G3BP1.